Pathway: Oxidative phosphorylation - Homo sapiens (human)
KEGG pathway hsa00190
Organism: Homo sapiens (human) (Eukaryotes > Animals > Mammals > Primates)
Class: Metabolism > Energy metabolism

## Reactions
- Succinate + Quinone => Fumarate + Hydroquinone. Quinone + Succinate <=> Hydroquinone + Fumarate (R02164, EC 1.3.5.1). Catalysed by succinate dehydrogenase (ubiquinone) flavoprotein subunit: SDHA (6389); succinate dehydrogenase (ubiquinone) iron-sulfur subunit: SDHB (6390); succinate dehydrogenase (ubiquinone) cytochrome b560 subunit: SDHC (6391); succinate dehydrogenase (ubiquinone) membrane anchor subunit: SDHD (6392).
- Ubiquinone + NADH + H+ => Ubiquinol + NAD+. Ubiquinone + NADH + H+ + 4 H+ <=> Ubiquinol + NAD+ + 4 H+ (R11945, EC 7.1.1.2). Catalysed by NADH-ubiquinone oxidoreductase chain 1: MT-ND1 (4535); NADH-ubiquinone oxidoreductase chain 2: MT-ND2 (4536); NADH-ubiquinone oxidoreductase chain 3: MT-ND3 (4537); NADH-ubiquinone oxidoreductase chain 4: MT-ND4 (4538); NADH-ubiquinone oxidoreductase chain 4L: MT-ND4L (4539); NADH-ubiquinone oxidoreductase chain 5: MT-ND5 (4540); NADH-ubiquinone oxidoreductase chain 6: MT-ND6 (4541); NADH dehydrogenase (ubiquinone) Fe-S protein 1: NDUFS1 (4719); NADH dehydrogenase (ubiquinone) Fe-S protein 2: NDUFS2 (4720); NADH dehydrogenase (ubiquinone) Fe-S protein 3: NDUFS3 (4722); NADH dehydrogenase (ubiquinone) Fe-S protein 7: NDUFS7 (374291); NADH dehydrogenase (ubiquinone) Fe-S protein 8: NDUFS8 (4728); NADH dehydrogenase (ubiquinone) flavoprotein 1: NDUFV1 (4723); NADH dehydrogenase (ubiquinone) flavoprotein 2: NDUFV2 (4729).
- Ubiquinone + Succinate <=> Ubiquinol + Fumarate (R13223, EC 1.3.5.1). Catalysed by succinate dehydrogenase (ubiquinone) flavoprotein subunit: SDHA; succinate dehydrogenase (ubiquinone) iron-sulfur subunit: SDHB.

## Other genes on the map
- NDUFC2-KCTD14 (100532726): NDUFC2-KCTD14 readthrough [K03968]
- COX17 (10063): cytochrome c oxidase copper chaperone COX17 [K02260]
- ATP6V1FP2 (101927180): V-type proton ATPase subunit F-like [K02151]
- TCIRG1 (10312): T cell immune regulator 1, ATPase H+ transporting V0 subunit a3 [K02154]
- ATP5PD (10476): ATP synthase peripheral stalk subunit d [K02138]
- ATP5MG (10632): ATP synthase membrane subunit g [K02140]
- 107984365: cytochrome c oxidase subunit NDUFA4-like [K03948]
- UQCR11 (10975): ubiquinol-cytochrome c reductase, complex III subunit XI [K00420]
- 124901481: ATP synthase subunit f, mitochondrial-like [K02130]
- COX6B2 (125965): cytochrome c oxidase subunit 6B2 [K02267]
- NDUFA11 (126328): NADH:ubiquinone oxidoreductase subunit A11 [K03956]
- ATP6V1G3 (127124): ATPase H+ transporting V1 subunit G3 [K02152]
- COX4I1 (1327): cytochrome c oxidase subunit 4I1 [K02263]
- COX5B (1329): cytochrome c oxidase subunit 5B [K02265]
- COX6A1 (1337): cytochrome c oxidase subunit 6A1 [K02266]
- COX6A2 (1339): cytochrome c oxidase subunit 6A2 [K02266]
- COX6B1 (1340): cytochrome c oxidase subunit 6B1 [K02267]
- COX6C (1345): cytochrome c oxidase subunit 6C [K02268]
- COX7A1 (1346): cytochrome c oxidase subunit 7A1 [K02270]
- COX7A2 (1347): cytochrome c oxidase subunit 7A2 [K02270]
- COX7B (1349): cytochrome c oxidase subunit 7B [K02271]
- COX7C (1350): cytochrome c oxidase subunit 7C [K02272]
- COX8A (1351): cytochrome c oxidase subunit 8A [K02273]
- COX10 (1352): cytochrome c oxidase assembly factor heme A:farnesyltransferase COX10 [K02257; EC 2.5.1.141]
- COX11 (1353): cytochrome c oxidase copper chaperone COX11 [K02258]
- COX15 (1355): cytochrome c oxidase assembly factor COX15 [K02259; EC 1.17.99.9]
- CYC1 (1537): cytochrome c1 [K00413]
- ATP6V0E2 (155066): ATPase H+ transporting V0 subunit e2 [K02153]
- COX7B2 (170712): cytochrome c oxidase subunit 7B2 [K02271]
- ATP6V0A2 (23545): ATPase H+ transporting V0 subunit a2 [K02154]
- ATP6V0D2 (245972): ATPase H+ transporting V0 subunit d2 [K02146]
- ATP6V1C2 (245973): ATPase H+ transporting V1 subunit C2 [K02148]
- ATP5MGL (267020): ATP synthase membrane subunit g like [K02140]
- PPA2 (27068): inorganic pyrophosphatase 2 [K01507; EC 3.6.1.1]
- UQCRQ (27089): ubiquinol-cytochrome c reductase complex III subunit VII [K00418]
- UQCR10 (29796): ubiquinol-cytochrome c reductase, complex III subunit X [K00419]
- COX8C (341947): cytochrome c oxidase subunit 8C [K02273]
- UQCRHL (440567): ubiquinol-cytochrome c reductase hinge protein like [K00416]
- MT-ATP6 (4508): ATP synthase F0 subunit 6 [K02126]
- MT-ATP8 (4509): ATP synthase F0 subunit 8 [K02125]
- MT-CO1 (4512): cytochrome c oxidase subunit I [K02256; EC 7.1.1.9]
- MT-CO2 (4513): cytochrome c oxidase subunit II [K02261]
- MT-CO3 (4514): cytochrome c oxidase subunit III [K02262]
- MT-CYB (4519): cytochrome b [K00412]
- NDUFA1 (4694): NADH:ubiquinone oxidoreductase subunit A1 [K03945]
- NDUFA2 (4695): NADH:ubiquinone oxidoreductase subunit A2 [K03946]
- NDUFA3 (4696): NADH:ubiquinone oxidoreductase subunit A3 [K03947]
- COXFA4 (4697): cytochrome c oxidase associated subunit FA4 [K03948]
- NDUFA5 (4698): NADH:ubiquinone oxidoreductase subunit A5 [K03949]
- NDUFA6 (4700): NADH:ubiquinone oxidoreductase subunit A6 [K03950]
- NDUFA7 (4701): NADH:ubiquinone oxidoreductase subunit A7 [K03951]
- NDUFA8 (4702): NADH:ubiquinone oxidoreductase subunit A8 [K03952]
- NDUFA9 (4704): NADH:ubiquinone oxidoreductase subunit A9 [K03953]
- NDUFA10 (4705): NADH:ubiquinone oxidoreductase subunit A10 [K03954]
- NDUFAB1 (4706): NADH:ubiquinone oxidoreductase subunit AB1 [K03955]
- NDUFB1 (4707): NADH:ubiquinone oxidoreductase subunit B1 [K03957]
- NDUFB2 (4708): NADH:ubiquinone oxidoreductase subunit B2 [K03958]
- NDUFB3 (4709): NADH:ubiquinone oxidoreductase subunit B3 [K03959]
- NDUFB4 (4710): NADH:ubiquinone oxidoreductase subunit B4 [K03960]
- NDUFB5 (4711): NADH:ubiquinone oxidoreductase subunit B5 [K03961]
- NDUFB6 (4712): NADH:ubiquinone oxidoreductase subunit B6 [K03962]
- NDUFB7 (4713): NADH:ubiquinone oxidoreductase subunit B7 [K03963]
- NDUFB8 (4714): NADH:ubiquinone oxidoreductase subunit B8 [K03964]
- NDUFB9 (4715): NADH:ubiquinone oxidoreductase subunit B9 [K03965]
- NDUFB10 (4716): NADH:ubiquinone oxidoreductase subunit B10 [K03966]
- NDUFC1 (4717): NADH:ubiquinone oxidoreductase subunit C1 [K03967]
- NDUFC2 (4718): NADH:ubiquinone oxidoreductase subunit C2 [K03968]
- NDUFS4 (4724): NADH:ubiquinone oxidoreductase subunit S4 [K03937]
- NDUFS5 (4725): NADH:ubiquinone oxidoreductase subunit S5 [K03938]
- NDUFS6 (4726): NADH:ubiquinone oxidoreductase subunit S6 [K03939]
- NDUFV3 (4731): NADH:ubiquinone oxidoreductase subunit V3 [K03944]
- ATP12A (479): ATPase H+/K+ transporting non-gastric alpha2 subunit [K01544; EC 7.2.2.19]
- ATP4A (495): ATPase H+/K+ transporting subunit alpha [K01542; EC 7.2.2.19]
- ATP4B (496): ATPase H+/K+ transporting subunit beta [K01543; EC 7.2.2.19]
- ATP5F1A (498): ATP synthase F1 subunit alpha [K02132]
- ATP5F1B (506): ATP synthase F1 subunit beta [K02133; EC 7.1.2.2]
- ATP6V0A4 (50617): ATPase H+ transporting V0 subunit a4 [K02154]
- ATP5F1C (509): ATP synthase F1 subunit gamma [K02136]
- NDUFA13 (51079): NADH:ubiquinone oxidoreductase subunit A13 [K11353]
- ATP5F1D (513): ATP synthase F1 subunit delta [K02134]
- ATP6V1D (51382): ATPase H+ transporting V1 subunit D [K02149]
- ATP5F1E (514): ATP synthase F1 subunit epsilon [K02135]
- ATP5PB (515): ATP synthase peripheral stalk-membrane subunit b [K02127]
- ATP5MC1 (516): ATP synthase membrane subunit c locus 1 [K02128]
- ATP6V1H (51606): ATPase H+ transporting V1 subunit H [K02144]
- ATP5MC2 (517): ATP synthase membrane subunit c locus 2 [K02128]
- ATP5MC3 (518): ATP synthase membrane subunit c locus 3 [K02128]
- ATP5ME (521): ATP synthase membrane subunit e [K02129]
- ATP5PF (522): ATP synthase peripheral stalk subunit F6 [K02131]
- ATP6V1A (523): ATPase H+ transporting V1 subunit A [K02145; EC 7.1.2.2]
- ATP6V1B1 (525): ATPase H+ transporting V1 subunit B1 [K02147]
- ATP6V1B2 (526): ATPase H+ transporting V1 subunit B2 [K02147]
- ATP6V0C (527): ATPase H+ transporting V0 subunit c [K02155]
- ATP6V1C1 (528): ATPase H+ transporting V1 subunit C1 [K02148]
- ATP6V1E1 (529): ATPase H+ transporting V1 subunit E1 [K02150]
- ATP6V0B (533): ATPase H+ transporting V0 subunit b [K03661]
- ATP6V1G2 (534): ATPase H+ transporting V1 subunit G2 [K02152]
- ATP6V0A1 (535): ATPase H+ transporting V0 subunit a1 [K02154]
- ATP6AP1 (537): ATPase H+ transporting accessory protein 1 [K03662]
- ATP5PO (539): ATP synthase peripheral stalk subunit OSCP [K02137]
- CYCS (54205): cytochrome c, somatic [K08738]
- NDUFB11 (54539): NADH:ubiquinone oxidoreductase subunit B11 [K11351]
- PPA1 (5464): inorganic pyrophosphatase 1 [K01507; EC 3.6.1.1]
- NDUFA12 (55967): NADH:ubiquinone oxidoreductase subunit A12 [K11352]
- COXFA4L2 (56901): cytochrome c oxidase hypoxia associated subunit FA4L2 [K03948]
- LHPP (64077): phospholysine phosphohistidine inorganic pyrophosphate phosphatase [K11725; EC 3.6.1.1, 3.1.3.-]
- UQCRB (7381): ubiquinol-cytochrome c reductase binding protein [K00417]
- UQCRC1 (7384): ubiquinol-cytochrome c reductase core protein 1 [K00414]
- UQCRC2 (7385): ubiquinol-cytochrome c reductase core protein 2 [K00415]
- UQCRFS1 (7386): ubiquinol-cytochrome c reductase, Rieske iron-sulfur polypeptide 1 [K00411; EC 7.1.1.8]
- UQCRH (7388): ubiquinol-cytochrome c reductase hinge protein [K00416]
- COX4I2 (84701): cytochrome c oxidase subunit 4I2 [K02263]
- ATP6V0E1 (8992): ATPase H+ transporting V0 subunit e1 [K02153]
- ATP6V1E2 (90423): ATPase H+ transporting V1 subunit E2 [K02150]
- ATP6V0D1 (9114): ATPase H+ transporting V0 subunit d1 [K02146]
- COX7A2L (9167): cytochrome c oxidase subunit 7A2 like [K02270]
- ATP6V1F (9296): ATPase H+ transporting V1 subunit F [K02151]
- COX5A (9377): cytochrome c oxidase subunit 5A [K02264]
- ATP6V1G1 (9550): ATPase H+ transporting V1 subunit G1 [K02152]
- ATP5MF (9551): ATP synthase membrane subunit f [K02130]

## Compounds on the reference map, across all species
H2O; ATP; NAD+; NADH; Oxygen; ADP; Orthophosphate; Diphosphate; Succinate; H+; Fumarate; Triphosphate

## Modules complete in this genome
- NADH:ubiquinone oxidoreductase, mitochondria (M00142)
- NADH dehydrogenase (ubiquinone) Fe-S protein/flavoprotein complex, mitochondria (M00143)
- NADH dehydrogenase (ubiquinone) 1 alpha subcomplex (M00146)
- NADH dehydrogenase (ubiquinone) 1 beta subcomplex (M00147)
- Succinate dehydrogenase (ubiquinone) (M00148)
- Cytochrome bc1 complex respiratory unit (M00151)
- Cytochrome bc1 complex (M00152)
- Cytochrome c oxidase (M00154)
- F-type ATPase, eukaryotes (M00158)
- V-type ATPase, eukaryotes (M00160)

## Drugs
- Esomeprazole (INN)

## References
- Sazanov LA and Hinchliffe P. Structure of the hydrophilic domain of respiratory complex I from Thermus thermophilus. Science 311:1430-6 (2006) doi:10.1126/science.1123809
- Hinchliffe P et al. Identification of a novel subunit of respiratory complex I from Thermus thermophilus. Biochemistry 45:4413-20 (2006) doi:10.1021/bi0600998
